Organism: Homo sapiens

Receptors in cell-cell communication lists:
KREMEN1+LRP6: listed by ICELLNET v2; Wnt pathway; PMID 29925589
KREMEN2+LRP6: listed by ICELLNET v2; Wnt pathway; PMID 12527209
LRP4 (Low-density lipoprotein receptor-related protein 4): listed by ICELLNET v2; Wnt pathway; PMID 19936252
LRP5 (Low-density lipoprotein receptor-related protein 5): listed by ICELLNET v2; Wnt pathway; PMID 22000856
LRP6 (Low-density lipoprotein receptor-related protein 6): listed by ICELLNET v2; Wnt pathway; PMID 11357136, 22000856

Ligand: 1,00 DKK